Tkt (MGI:MGI:105992)
GO-CAM causal activity model. Organism: Mus musculus.

Annotated activities:
- Tkt acts causally upstream of or within regulation of growth [mutant phenotype: PMID 12167708]
- Tkt has transketolase activity [direct assay: PMID 12167708]